# GNAS-GNB1-GNG2-SCT-SCTR complex

Organism: Homo sapiens
Source: CORUM
Cell line: in vitro
Purification: electron microscopy
Reference: PMID 32811827

The secretin receptor (SecR), a class B G protein-coupled receptor (GPCR), is renowned for its physiological role as a regulator of pancreatic and biliary ductular epithelial secretion. Secretin produces satiety to reduce body weigh, has direct thermogenic effects on adipocytes and elicits a glucose-sensitive incretin effect to help normalize glucose. Secretin increases cardiac output and stroke volume and reduces systemic vascular resistance, while increasing coronary, renal, mesenteric, and carotid flow, providing benefits for heart failure (PMID: 32811827).

Subunits (5):
- GNG2 (G protein subunit gamma 2): Guanine nucleotide-binding protein G(I)/G(S)/G(O) subunit gamma-2
- SCTR (secretin receptor): Secretin receptor
- GNAS (GNAS complex locus): Guanine nucleotide-binding protein G(s) subunit alpha isoforms short
- SCT (secretin): Secretin
- GNB1 (G protein subunit beta 1): Guanine nucleotide-binding protein G(I)/G(S)/G(T) subunit beta-1

Synonyms: Secretin receptor
Functions: diet induced thermogenesis; G protein-coupled receptor signaling pathway; glucose homeostasis; regulation of feeding behavior
Drugs: Activation of the secretin receptor (SecR) by secretin induces the binding of the G protein heterotrimer to SecR (PMID: 32811827).
